YLR235C (SGD:S000004225)
GO-CAM causal activity model. Organism: Saccharomyces cerevisiae S288C.

Annotated activities:
- YLR235C acts in DNA damage response [high throughput mutant phenotypic: PMID 12482937]
- YLR235C has no recorded molecular function [no data found: GO_REF:0000015]
Other statements:
- YLR235C has no recorded location [no data found: GO_REF:0000015]